Drug: Elubrixin tosylate (USAN)
KEGG drug D10420

[Properties]
  Formula: C17H17Cl2FN4O4S. C7H8O3S
  Exact mass: 634.0526
  Mol weight: 635.51

[Efficacy]
  Anti-inflammatory, Chemokine (C-X-C motif) receptor 2 antagonist

[Targets]
  CXCR2 (IL8RB, CD182)

[Pathways of the targets]
  Cytokine-cytokine receptor interaction (hsa04060)
  Chemokine signaling pathway (hsa04062)

[Classification]
  Target-based classification of drugs > Cytokines and receptors > Cytokine receptors > Chemokine receptors > CXCR2 (IL8RB, CD182)

[Comment]
  Treatment of cystic fibrosis, COPD
  Chemical structure group: DG01371

[Cross-references]
  CAS: 960495-43-6
  PubChem: 172232513
